Pathway figure: Molecular Mechanisms in Tumorigenesis of Hepatocellular Carcinoma and in Target Treatments—An Overview
Paper: Molecular Mechanisms in Tumorigenesis of Hepatocellular Carcinoma and in Target Treatments—An Overview. Raluca-Margit Szilveszter, et al. Biomolecules. 2024 Jun;14(6). PMC11201617, F3
Automatic matches of the figure's words to Homo sapiens gene names (unchecked): MMP2, MMP9, SNAI2, BIRC5, BCL2L1

Caption: JAK/STAT signaling pathway: the activation of the JAK/STAT pathway is initiated by the binding of ligands (cytokines, growth factors) to specific receptors, associated with JAK proteins, which become activated following conformational changes triggered by the ligand. Once activated, JAK phosphorylates a tyrosine residue on the receptor, creating attachment sites for STAT that interacts with the receptor and undergoes phosphorylation by JAK, leading to the activation and dimerization of STAT proteins. The dimer is translocated to the nucleus, where it functions as a transcription factor for various genes that promote cellular proliferation, angiogenesis, tumor invasion, and metastasis. SOCs and SHP1/2 can block the cascade by competing with STAT proteins for their binding sites on the receptor or dephosphorylating JAK protein, respectively. JAK—Janus kinase; STAT—signal transducer and activator of transcription; SOCS—suppressors of cytokine signaling; SHP1/2—small heterodimer partner; BIRC5—baculoviral inhibitor of apoptosis repeat-containing 5; Mcl-1—myeloid cell leukemia-1; BCL-2—B-cell lymphoma 2; BCL2L1—B-cell lymphoma 2 like 1; VEGF—vascular endothelial growth factor; HIF-1—hypoxia inducible factor 1; MMP2—matrix metallopeptidase 2; MMP9—matrix metallopeptidase 9; SNAi2—snail family transcriptional repressor 2; TWIST—wist family bHLH transcription factor 1; bFGF—basic fibroblast growth factor
